ilomastat
Rattus norvegicus, Comparative Toxicogenomics Database, MeSH C119203

Interactions in context:
- ilomastat inhibits the reaction [Mustard Gas results in increased expression of IL13 protein] (PMID 18852015)
- ilomastat affects the reaction [Trinitrobenzenesulfonic Acid results in increased expression of MMP1 protein] (PMID 18837084)
- ilomastat inhibits the reaction [Trinitrobenzenesulfonic Acid results in increased expression of MMP1 mRNA] (PMID 18837084)
- ilomastat affects the reaction [Trinitrobenzenesulfonic Acid results in increased expression of TIMP1 mRNA] (PMID 18837084)
- ilomastat affects the reaction [Trinitrobenzenesulfonic Acid results in increased expression of TIMP1 protein] (PMID 18837084)
